Organism: Oceanobacillus iheyensis HTE831
Source: RegPrecise 3
Regulator type: Transcription factor
Regulation mode: repressor (activator)
Size: 4 genes in 1 operons
Method: comparative genomics reconstruction; positions are relative to the first gene's start codon

Regulated operons:
Operon mntA-mntB-mntC-mntD
  Sites: AAAGTTTCCTTAGTGCAAAAAA at -123 (score 5.6); AAAGTTTACCTAAGGCAAAATT at -38 (score 5.9)
  mntA (OB0431): Manganase ABC transporter (binding protein)
  mntB (OB0432): Manganese ABC transporter (ATP-binding protein)
  mntC (OB0433): Manganese ABC transporter (permease)
  mntD (OB0434): Manganese ABC transporter (permease)

Regulon: MntR regulon
Biological process: Manganese homeostasis
Effector: Manganese ion, (Mn2+)
Regulator family: DtxR
Regulator locus tag: OB1900
Regulog: MntR - Bacillales
